Pathway: 1-deoxy-D-xylulose 5-phosphate biosynthesis
Organism: Xylella fastidiosa (strain M12)

Class: Metabolic intermediate biosynthesis

Sub-pathway: 1-deoxy-D-xylulose 5-phosphate from D-glyceraldehyde 3-phosphate and pyruvate
Step 1 of 1: 1-deoxy-D-xylulose-5-phosphate synthase, gene dxs (Xfasm12_1447), UniProt B0U3E1, EC 2.2.1.7
  D-glyceraldehyde 3-phosphate + pyruvate + H(+) = 1-deoxy-D-xylulose 5-phosphate + CO2 [RHEA:12605]
  Cofactors: Mg(2+), thiamine diphosphate
  Evidence for the pathway: by sequence model
